# vasoconstrictor peptide
Organism: Homo sapiens
Source: ICELLNET, functional category of intercellular communication
Parent category: receptor

Members (2):
EDNRA, EDNRB